Phenylalanine biosynthesis in Acetobacter tropicalis
Subsystem of Ankrah2021 - Genome scale metabolic model of Drosophila gut microbe Acetobacter tropicalis (BioModels MODEL2002040004), a genome-scale metabolic model of Acetobacter tropicalis. It holds 3 reactions and 3 genes.

- chorismate => Prephenate in the cytoplasm. Chorismate mutase (EC 2.6.1.9), encoded by AtDm6_2858.
- H+ + Prephenate => CO2 + H2O + Phenylpyruvate in the cytoplasm. Prephenate dehydratase (EC 4.2.1.91, 1.3.1.12, 4.2.1.51), encoded by AtDm6_2995.
- L-Glutamate + Phenylpyruvate <=> 2-Oxoglutarate + L-Phenylalanine in the cytoplasm. Phenylalanine transaminase (EC 2.6.1.57), encoded by AtDm6_0520.

Genes: AtDm6_2858, AtDm6_2995, AtDm6_0520